Curated chemical-gene interactions, Comparative Toxicogenomics Database
Organism: Caenorhabditis elegans

The compound results in increased expression of mRNA:
- acdh-1, algn-1, algn-6, aly-2, apc-11, arle-14, arrd-1, arrd-13, arv-1, asah-1, asp-1, asp-13, asp-14, asp-15, asp-3, asp-5, asps-1, B0035.13, B0035.3, B0212.3, B0261.7, B0272.3, B0281.5, B0336.13, B0416.4, bas-1, bath-27, bcf-1, bcs-1, bir-2, blos-4, btb-11, btb-19, C01G8.1, C02F5.10, C06A5.8, C07D8.6, C08B6.8, C08D8.1, C08F11.12, C08F1.6, C09G4.4, C10G8.4, C14B1.2, C14C11.2, C16C8.11, C16C8.14, C16C8.4, C17E7.12, C17E7.4, C17F4.7, C23H5.8, C26B9.5, C27F2.10, C27F2.9, C29A12.1, C29F7.2, C30H6.8, C32H11.3, C32H11.4, C33F10.4, C34H4.2, C35A11.4, C36B1.11, C37C3.9, C41D11.9, C42C1.8, C45G9.2, C48B4.6, C48B4.7, C49C3.6, C49F5.3, C50F4.6, C55A6.1, cbl-1, cdc-25.3, cdd-2, cdr-4, ceh-40, cest-35.2, cey-2, cey-3, chs-1, clc-1, clec-186, clec-187, clec-206, clec-209, clec-222, clec-223, clec-265, clec-3, clec-47, clec-50, clec-51, clec-52, clec-57, clec-62, clec-63, clec-65, clec-66, clec-68, clec-85, clec-87, clec-88, clec-91, col-124, col-178, col-19, col-38, cox-5A, cox-6A, cpg-1, cpg-2, cpg-3, cpg-4, cpr-1, cpr-6, cpr-9, cror-1, cror-2, cTel55X.1, ctf-8, ctsa-1.2, ctsa-2, cup-15, cyn-6, cyn-7, cyp-25A1, cyp-25A2, cyp-31A2, cyp-31A5, cyp-33C6, cyp-34A9, cyp-35A1, cyp-35A2, cyp-35A3, cyp-35A4, cyp-35A5, cyp-35B1, cyp-35B2, cyp-35B3, cyp-35C1, cysl-3, cytb-5.1, D1054.3, D1086.10, D1086.3, D1086.7, D2030.11 (PMID 27217151)
- D2030.7, daao-1, dct-16, dct-17, dhs-26, dhs-3, dod-24, drd-5, dut-1, dvc-1, DY3.8, eaf-1, E_BE45912.2, ech-4, egg-1, egg-2, egg-4, egg-5, elo-5, elo-6, era-1, erl-1, exc-13, F01D5.2, F01D5.3, F01D5.5, F01F1.2, F02H6.3, F02H6.4, F07G6.10, F07H5.10, F09B12.3, F10E9.7, F12E12.1, F13D11.4, F14B6.3, F14D2.15, F14D7.2, F15A4.10, F18A1.7, F19B10.2, F22B5.4, F22E5.9, F23F1.10, F26A1.1, F26G5.1, F26H9.5, F27D4.8, F28C6.10, F32D1.7, F32D8.14, F33E11.2, F33H2.2, F35C11.5, F35C8.5, F35E12.6, F35G12.7, F36D3.1, F40A3.3, F42A10.6, F42A9.8, F53F8.3, F54D10.5, F54D10.7, F54D5.5, F54H12.5, F55A11.8, F56A4.2, F56A8.8, F56F10.1, F57A10.4, F57C2.5, F58A4.6, F58B4.5, F59A7.11, famp-1, fat-1, fat-2, fat-4, fat-6, fbxa-206, fbxb-41, fbxb-7, fbxc-29, fbxc-36, fbxl-2, fubl-4, gba-4, ges-1, gfat-2, gfi-1, gldc-1, gldi-5, gln-5, gln-6, gna-2, gpd-1, gpd-4, gpx-7, gras-1, grif-1, gst-25, gst-6, gst-7, gyg-2, H04M03.3, H17B01.2, H20E11.3, hacd-1, him-14, him-18, his-74, hpo-18, hpo-19, hpo-8, hrg-11.2, hrg-11.3, hrg-7, ilys-5, ints-11, inx-22, irg-4, irg-7, K02F6.7, K06A4.7, K08F4.3, K08H2.3, K11H3.4, K12H4.7, kbp-1, kbp-4, kbp-5, kola-4, lab-1, lbp-7, lbp-8, lbp-9, lec-9, lipl-5, lmp-2, lrpr-1, lsm-1, lys-2, lys-4, madf-6, mage-1, mai-2, mals-1, mans-4, math-45 (PMID 27217151)
- mec-15, mei-2, mesp-1, mig-5, mpdu-1, mpst-3, msh-2, msra-1, mtl-2, mul-1, mzt-1, nas-20, ncx-7, ndk-1, nspg-10, nspg-13, nspg-14, nspg-6, nspg-7.1, nspg-9, nssp-7, nstp-10, nta-1, ntp-1, nuc-1, nxf-2, oac-58, oef-1, oma-2, ostd-1, papl-1, pbs-1, pcaf-1, pch-2, pcp-1, pcp-2, pen-2, pes-2.1, pes-2.2, pgl-1, pgl-3, pgm-1, pgp-13, phat-7, pho-11, pie-1, pigc-1, pigt-1, pigu-1, pmt-2, pole-3, polh-1, pot-2, prg-2, psf-1, psf-2, psmd-9, pst-2, ptr-2, puf-11, puf-5, R02F2.4, R05H5.3, R07B7.10, R09E12.9, R09F10.1, R09F10.8, R09H10.3, R09H10.5, R10H10.3, R12C12.7, R144.6, R74.8, ragc-1, rde-3, rec-8, rexd-1, rfc-3, rgs-8.1, rgs-8.2, rmd-1, rme-2, rmh-2, rom-5, rpn-7, rsa-1, rsp-5, san-1, sand-1, sas-5, scav-6, sdz-5, sip-1, ska-1, skpt-1, skr-13, skr-14, skr-15, skr-7, skr-9, slc-25A21, snu-13, sod-2, spd-5, spex-3, spp-1, spp-14, spp-16, spp-3, spp-5, spp-8, spsb-2, sqv-4, srdf-2.1, stdh-2, stha-3, swd-2.1, swsn-2.2, syp-4, szy-4, T01C3.3, T02G6.5, T04D3.1, T04D3.5, T04G9.7, T05C3.6, T05E12.6, T05F1.2, T05G5.4, T06D4.1, T08B2.11, T10B5.7, T12B5.14, T12B5.15, T12G3.6, T15B7.1, T16G12.13, T16G1.6, T21H3.1, T22D1.5, T25E12.6, T25G3.1, T27F6.7, taf-11.2, taf-6.1, tbh-1, tbx-9, tdc-1, trap-3, try-1 (PMID 27217151)
- try-14, tsp-10, ttr-44, ubxn-1, ufm-1, ugt-21, ugt-22, ugt-62, ugt-64, ugt-65, umps-1, unc-69, vem-1, vit-3, vit-4, vit-5, vit-6, vkmt-1, vps-33.2, W01A11.1, W01C9.2, W02G9.4, W03C9.2, W05F2.3, W06B4.1, W08F4.3, W10G11.3, wago-2, Y102A11A.5, Y105C5B.15, Y105C5B.9, Y110A2AR.1, Y16B4A.2, Y32F6A.5, Y37D8A.19, Y37E11B.6, Y39G10AR.9, Y40H7A.10, Y45F10C.4, Y47G6A.25, Y47G6A.33, Y48G1C.13, Y48G8AL.7, Y49E10.16, Y49E10.18, Y51F10.7, Y51H4A.5, Y51H7C.1, Y51H7C.3, Y51H7C.7, Y52E8A.2, Y54G2A.37, Y54G2A.49, Y54G9A.5, Y57G11B.5, Y61A9LA.7, Y65B4BL.4, Y66D12A.16, Y66D12A.6, Y66H1A.5, Y69A2AR.32, ZC155.4, ZC317.7, ZC395.5, ZC434.8, ZK1320.3, ZK688.9, ztf-15, ztf-23, zwl-1 (PMID 27217151)

The compound results in decreased expression of mRNA:
- aaim-1, acr-12, adm-2, adt-1, anc-1, argk-1, B0024.4, B0041.11, B0205.13, B0238.13, B0284.3, B0403.5, B0416.7, B0457.6, B0507.1, B0507.2, B0507.4, B0507.6, B0507.8, B0507.9, B0563.10, B0563.9, C05B5.16, C05B5.17, C05G5.1, C06E4.8, C08E3.1, C08E3.13, C08E8.3, C13G3.1, C15H9.11, C16A3.6, C17H12.10, C18E3.3, C25E10.10, C25E10.8, C25F9.11, C25F9.2, C25H3.10, C27D9.2, C27H5.6, C30H6.12, C31H1.5, C33A12.19, C33G8.2, C34B2.11, C38D9.2, C45B11.2, C45B11.8, C45B2.2, C47E8.11, C48E7.6, C48E7.7, C49A9.9, C50F7.5, C53A5.11, C54F6.5, ccg-1, cdh-3, cdh-8, cebp-1, ceh-75, cest-32, cest-33, chil-1, chtb-1, cki-1, clc-32, clc-6, clec-42, clec-5, clec-70, clhm-1, clip-1, cls-2, clx-1, cnc-6, col-109, col-41, col-78, cpna-2, cpna-5, cpt-4, cth-1, cul-6, cup-16, ddn-1, dma-1, drd-10, droe-8, dur-1, eff-1, egal-1, eol-1, eva-1, exc-6, F01G10.4, F07E5.9, F09C6.13, F09C8.2, F10G2.7, F11A5.13, F13A7.11, F13A7.12, F13E9.11, F14F9.3, F14F9.4, F14H3.15, F15D4.5, F15D4.6, F15H10.10, F15H10.12, F15H10.5, F15H10.9, F16B4.2, F19B10.13, F19C7.2, F20C5.6, F20E11.17, F21C10.3, F21H7.12, F21H7.2, F23A7.1, F25B3.4, F25F8.1, F26D11.13, F26D11.2, F26F2.1, F26F2.2, F26F2.3, F26F2.4, F26F2.9, F26G1.3, F36H5.10, F39G3.4, F41B4.3, F41G4.8, F42C5.3, F42C5.9, F44A6.3, F44E5.4, F44E5.5, F47B3.4, F47B3.5, F47B8.10, F47B8.3, F47E1.1, F48C1.9, F49E10.2, F49H6.5 (PMID 27217151)
- F52E4.5, F52G3.3, F53A9.7, F53C3.4, F53C3.6, F53H2.1, F54B11.5, F54D1.6, F54H12.2, F56D3.1, F57B9.3, F57G4.11, F58H10.1, F59C12.4, F59E11.5, far-3, fbxa-142, fbxa-155, fbxa-158, fbxa-174, fbxa-24, fbxa-35, fbxa-37, fbxa-50, fbxa-7, fbxa-75, fipr-24, fipr-26, flp-15, fmi-1, fos-1, fut-2, gcy-5, gln-1, grl-14, grl-21, gyg-1, H02F09.2, H02F09.3, H10D18.5, him-4, hsp-16.1, hsp-16.11, hsp-16.2, hsp-16.48, hsp-16.49, idpp-11, ifb-2, ifo-1, ifp-1, ilys-2, ilys-3, ins-20, ipla-2, irg-2, irg-5, jph-1, jun-1, K02E7.10, K02F6.4, K02G10.15, K04H4.5, K08D10.14, K08E3.2, K08F9.3, K09F5.6, K09F6.10, K09F6.6, K09F6.9, kin-36, klp-11, lec-2, let-522, lfi-1, lin-14, lin-33, lipl-8, lips-11, lips-13, lmd-4, lon-1, lov-1, lrp-1, lys-3, M01G12.7, M04F3.4, mam-1, math-13, math-28, math-41, max-1, meic-1, mfsd-12, moc-2, mrp-2, mua-3, myo-3, nas-11, nas-37, nas-6, nep-2, nfki-1, nhr-117, nhr-154, nhr-31, nhr-50, nhx-4, nipi-3, nlg-1, nlp-48, nmtn-1, nmy-1, nspe-1, nspe-7, nsph-4.2, nssp-23, nssp-49, nsy-4, numr-1, numr-2, osm-9, ost-1, pag-3, pals-10, pals-11, pals-12, pals-14, pals-2, pals-26, pals-27, pals-28, pals-29, pals-3, pals-32, pals-33, pals-36, pals-37, pals-38, pals-39, pals-4, pals-5, pals-6, pals-8, pals-9, pgp-11, pgp-6, pgp-8, phg-1, pitr-4, pitr-5 (PMID 27217151)
- pqn-18, pqn-89, ptp-1, ptr-22, pugs-3, qua-1, R01E6.5, R05H10.1, R06C1.6, R07C12.1, R08A2.5, R09D1.12, R09E10.13, R13A1.3, gda-2, rab-14, rabr-2, ric-3, rocf-1, rom-3, rop-1, rrf-2, scl-21, sdz-35, set-18, snt-1, spp-27, srap-1, sri-39, sri-70, sri-74, srr-4, srw-85, srw-86, srxa-15, ssp-35, sulp-4, T01D3.3, T05A8.2, T07A5.7, T08E11.1, T09F5.10, T09F5.20, T10C6.15, T11B7.2, T14G8.4, T19C4.5, T19D12.4, T20D4.7, dbd-11, T23B3.2, T23B7.2, T23F2.4, T24A6.7, T25F10.3, tag-273, tag-278, tbb-6, tbc-1, tep-1, thn-1, tir-1, tre-5, trpa-1, trpl-5, trx-3, ttn-1, ttr-30, ttr-31, ttr-36, twk-8, ubc-23, ugt-55, unc-23, unc-44, unc-53, unc-82, vhp-1, W01A11.7, W02F12.8, W04G5.7, W05H12.1, W06G6.12, W09G12.7, Y102A11A.2, Y105C5A.12, Y105C5A.1270, Y105C5A.13, Y17D7B.3, Y2H9A.4, Y2H9A.6, Y32F6B.1, Y38E10A.14, Y38H6C.24, Y39A1A.27, Y39A3A.4, Y39G8B.5, Y39H10B.3, Y41G9A.5, Y43F8B.15, Y45G5AM.3, Y46H3A.5, Y47D7A.13, Y47H10A.5, Y48A6B.8, Y54G2A.13, Y54G2A.57, Y57G11C.18, Y57G11C.20, Y58A7A.4, Y60C6A.1, Y60C6A.2, Y6E2A.4, Y6E2A.5, Y6E2A.7, Y70C5B.1, Y71H2AR.2, Y75B8A.39, Y82E9BL.12, Y92H12A.2, Y94H6A.2, Y97E10AR.2, ZC190.4, ZC21.10, ZC239.22, ZC247.1, ZC449.5, zip-2, ZK1290.10, ZK177.11, ZK177.9, ZK355.3, ZK355.8, ZK822.1, ZK899.7, ZK909.3 (PMID 27217151)

Interactions in context:
- UNC-44 protein results in increased susceptibility to the compound (PMID 27217151)

Effects on cell and tissue processes:
- the compound affects determination of adult lifespan (PMID 27217151)

Compound: Mianserin (MeSH D008803)
